# L10_leader regulon

Organism: Leuconostoc mesenteroides subsp. mesenteroides ATCC 8293
Source: RegPrecise 3
Regulator type: RNA regulatory element
Size: 2 genes in 1 operons
Method: comparative genomics reconstruction; positions are relative to the first gene's start codon

Regulated operons:
- rplJ-rplL. Element: TAATTGAATCCATTT... at -145 (score 68.4). Genes: rplJ (LEUM_0271): 50S ribosomal protein L10; rplL (LEUM_0272): LSU ribosomal protein L7/L12 (P1/P2).

Biological process: Ribosome biogenesis
Regulator family: RF00557
Regulog: L10_leader - Lactobacillaceae
